EC 1.3.99.5: 3-oxo-5alpha-steroid 4-dehydrogenase (acceptor)

Other names: steroid 5alpha-reductase
Class: Oxidoreductases (EC 1.-.-.-) > Acting on the CH-CH group of donors (EC 1.3.-.-) > With other acceptors (EC 1.3.99.-)
Reaction catalysed:
- a 3-oxo-5alpha-steroid + A = a 3-oxo-Delta(4)-steroid + AH2
Rhea reactions: a 3-oxo-5alpha-steroid + A = a 3-oxo-Delta(4)-steroid + AH2 (RHEA:13805); 5alpha-androstan-3,17-dione + A = androst-4-ene-3,17-dione + AH2 (RHEA:51048); 5alpha-androst-1-ene-3,17-dione + A = androsta-1,4-diene-3,17-dione + AH2 (RHEA:51060)
Comments:
- This bacterial enzyme, characterized from Comamonas testosteroni, is involved in androsterone degradation. cf. EC 1.3.1.22.
Cofactors recorded on its proteins: FAD (2)
Pathways recorded on its proteins:
- Steroid metabolism (1)

Swiss-Prot proteins (2 in 2 organisms):
- Comamonas testosteroni (Pseudomonas testosteroni): Q59327
- Rhodococcus jostii (strain RHA1): RHA1_ro05698 (Q0S4Q9)
